Gluconeogenesis in Staphylococcus aureus (strain N315)

Class: Carbohydrate biosynthesis

Member: Fructose-1,6-bisphosphatase class 3, gene fbp (SA2304), UniProt Q7A3I5, EC 3.1.3.11
  beta-D-fructose 1,6-bisphosphate + H2O = beta-D-fructose 6-phosphate + phosphate [RHEA:11064]
  Cofactors: Mn(2+)
  Evidence for the pathway: by sequence model
Member: Phosphoenolpyruvate carboxykinase (ATP), gene pckA (SA1609), UniProt P99128, EC 4.1.1.49
  oxaloacetate + ATP = phosphoenolpyruvate + ADP + CO2 [RHEA:18617]
  Cofactors: Mn(2+)
  Location: Cytoplasm
  Function: Involved in the gluconeogenesis. Catalyzes the conversion of oxaloacetate (OAA) to phosphoenolpyruvate (PEP) through direct phosphoryl transfer between the nucleoside triphosphate and OAA.
  Evidence for the pathway: by sequence model
Member: Glucose-6-phosphate isomerase, gene pgi (SA0823), UniProt P99078, EC 5.3.1.9
  alpha-D-glucose 6-phosphate = beta-D-fructose 6-phosphate [RHEA:11816]
  Location: Cytoplasm
  Evidence for the pathway: by sequence model
Member: Triosephosphate isomerase, gene tpiA (SA0729), UniProt P99133, EC 5.3.1.1
  D-glyceraldehyde 3-phosphate = dihydroxyacetone phosphate [RHEA:18585]
  Location: Cytoplasm
  Evidence for the pathway: by sequence model
